Feist2006_methanogenesis_OptiAcetate (BioModels MODEL5662377562): Reactions with no subsystem (part 2 of 3)
Organism: an unnamed organism
602 reactions.

166. beta-lysine acetyltransferase (BLAT)
   3S -3 6-Diaminohexanoate + Acetyl-CoA -> CoA + H+ + N-epsilon-acetyl-beta-lysine  (cytosol)

167. alpha-ketosubmerate:CoA ligase (AKSCAL)
   2-oxooctanedioic acid + Acetyl-CoA + H2O -> R -Glycerate + Pimeloyl-CoA  (cytosol)

168. 8-amino-7-oxononanoate synthase (AOXSr), EC 2.3.1.47
   L-Alanine + H+ + Pimeloyl-CoA <-> 8-Amino-7-oxononanoate + CO2 + CoA  (cytosol)

169. 2-isopropylmalate synthase (IPPS), EC 2.3.3.13
   3-Methyl-2-oxobutanoate + Acetyl-CoA + H2O -> 3-Carboxy-3-hydroxy-4-methylpentanoate + CoA + H+  (cytosol)

170. 2-isopropylmalate hydratase (IPPMIb), EC 4.2.1.33
   2-Isopropylmaleate + H2O <-> 3-Carboxy-3-hydroxy-4-methylpentanoate  (cytosol)

171. homoserine O-trans-acetylase (HSERTA), EC 2.3.1.31
   Acetyl-CoA + L-Homoserine <-> O-Acetyl-L-homoserine + CoA  (cytosol)

172. O-acetylhomoserine thiol -lyase (AHSERL2), EC 2.5.1.49
   O-Acetyl-L-homoserine + Hydrogen sulfide -> Acetate + H+ + L-Homocysteine  (cytosol)

173. homocitrate synthase (HCITS)
   Acetyl-CoA + 2-Oxoglutarate + H2O -> CoA + H+ + 2-Hydroxybutane-1 2 4-tricarboxylate  (cytosol)

174. alpha-ketopimelate:CoA ligase (AKPCAL)
   Acetyl-CoA + H2O + 2-oxoheptanedioic acid -> R - homo 3citrate + CoA + H+  (cytosol)

175. R - homo 3citrate dehydratase (RH3CD), EC 4.2.1.114
   R - homo 3citrate <-> H2O + cis- homo 3aconitate  (cytosol)

176. cis- homo 3aconitate hydrolase (CH3ACH), EC 4.2.1.114
   H2O + cis- homo 3aconitate <-> - threo-iso homo 3citrate  (cytosol)

177. threo-iso homo 3citrate dehydrogenase (TIH3CD)
   NAD+ + - threo-iso homo 3citrate -> 2-oxooctanedioic acid + CO2 + NADH  (cytosol)

178. alpha-ketosubmerate decarboxylase (AKSDC)
   2-oxooctanedioic acid + H+ -> 7-oxoheptanoic acid + CO2  (cytosol)

179. 7-mercaptoheptanoate synthase (7MHS)
   7-oxoheptanoic acid + L-Cysteine + H+ + NADH -> 7-mercaptoheptanoic acid + NAD+ + L-Serine  (cytosol)

180. 7-mercaptoheptanoylthreonine synthase (7MHTS)
   7-mercaptoheptanoic acid + ATP + L-Threonine -> 7-mercaptoheptanoylthreonine + ADP + H+ + Phosphate  (cytosol)

181. coenzyme b synthatse (COBS), EC 2.7.1.-
   7-mercaptoheptanoylthreonine + ATP -> ADP + coenzyme b + H+  (cytosol)

182. glycine hydroxymethyltransferase (GHMT2)
   L-Serine + 5 6 7 8-Tetrahydrofolate -> Glycine + H2O + 5 10-Methylenetetrahydrofolate  (cytosol)

183. phosphoribosylglycinamide synthase (PRAGSr), EC 6.3.4.13
   ATP + Glycine + 5-Phospho-beta-D-ribosylamine <-> ADP + N1- 5-Phospho-D-ribosyl glycinamide + H+ + Phosphate  (cytosol)

184. Threonine Aldolase (THRAr)
   L-Threonine <-> Acetaldehyde + Glycine  (cytosol)

185. alcohol dehydrogenase ethanol NADP (ALCD2y), EC 1.1.1.1, 1.1.1.184, 1.1.1.2
   Ethanol + NADP+ <-> Acetaldehyde + H+ + NADPH  (cytosol)

186. aldehyde dehydrogenase acetaldehyde NAD (ALDD2x), EC 1.2.1.3, 1.2.1.5
   Acetaldehyde + H2O + NAD+ -> Acetate + 2 H+ + NADH  (cytosol)

187. Glycyl-tRNA synthetase (GLYTRS), EC 6.1.1.14
   ATP + Glycine + tRNA Gly -> AMP + Glycyl-tRNA Gly + Diphosphate  (cytosol)

188. 3-methyl-2-oxobutanoate hydroxymethyltransferase (MOHMT), EC 2.1.2.11
   3-Methyl-2-oxobutanoate + H2O + 5 10-Methylenetetrahydrofolate -> 2-Dehydropantoate + 5 6 7 8-Tetrahydrofolate  (cytosol)

189. 2-dehydropantoate 2-reductase (DPR), EC 1.1.1.169
   2-Dehydropantoate + H+ + NADPH -> NADP+ + R -Pantoate  (cytosol)

190. pantothenate synthase (PANTS), EC 6.3.2.1
   beta-Alanine + ATP + R -Pantoate -> AMP + H+ + R -Pantothenate + Diphosphate  (cytosol)

191. pantothenate kinase (PNTK), EC 2.7.1.33
   ATP + R -Pantothenate -> D-4 -Phosphopantothenate + ADP + H+  (cytosol)

192. phosphopantothenate-cysteine ligase (PPNCL2), EC 6.3.2.5
   D-4 -Phosphopantothenate + CTP + L-Cysteine -> N- R -4-Phosphopantothenoyl -L-cysteine + CMP + H+ + Diphosphate  (cytosol)

193. phosphopantothenoylcysteine decarboxylase (PPCDC), EC 4.1.1.36
   N- R -4-Phosphopantothenoyl -L-cysteine + H+ -> CO2 + Pantetheine 4 -phosphate  (cytosol)

194. pantetheine-phosphate adenylyltransferase (PTPATi), EC 2.7.7.3
   ATP + H+ + Pantetheine 4 -phosphate -> Dephospho-CoA + Diphosphate  (cytosol)

195. dephospho-CoA kinase (DPCOAK), EC 2.7.1.24
   ATP + Dephospho-CoA -> ADP + CoA + H+  (cytosol)

196. phosphoribosylaminoimidazolecarboxamide formyltransferase (AICART), EC 2.1.2.3
   10-Formyltetrahydrofolate + 5-Amino-1- 5-Phospho-D-ribosyl imidazole-4-carboxamide <-> 5-Formamido-1- 5-phospho-D-ribosyl imidazole-4-carboxamide + 5 6 7 8-Tetrahydrofolate  (cytosol)

197. IMP cyclohydrolase (IMPC), EC 2.1.2.3, 3.5.4.10
   H2O + IMP <-> 5-Formamido-1- 5-phospho-D-ribosyl imidazole-4-carboxamide  (cytosol)

198. methylenetetrahydrofolate dehydrogenase NAD (MTHFD2i), EC 1.5.1.15
   5 10-Methylenetetrahydrofolate + NAD+ -> 5 10-Methenyltetrahydrofolate + NADH  (cytosol)

199. methenyltetrahydrofolate cyclohydrolase (MTHFC), EC 1.5.1.15, 3.5.4.9
   H2O + 5 10-Methenyltetrahydrofolate <-> 10-Formyltetrahydrofolate + H+  (cytosol)

200. Methionyl-tRNA formyltransferase (FMETTRS), EC 2.1.2.9
   10-Formyltetrahydrofolate + L-Methionyl-tRNA Met -> N-Formylmethionyl-tRNA + H+ + 5 6 7 8-Tetrahydrofolate  (cytosol)

201. 5 10-methylenetetrahydrofolatereductase NADPH (MTHFR3), EC 1.5.1.20
   2 H+ + 5 10-Methylenetetrahydrofolate + NADPH -> 5-Methyltetrahydrofolate + NADP+  (cytosol)

202. thymidylate synthase (TMDS), EC 2.1.1.45
   dUMP + 5 10-Methylenetetrahydrofolate -> 7 8-Dihydrofolate + dTMP  (cytosol)

203. dTMP kinase (DTMPK), EC 2.7.4.12, 2.7.4.13, 2.7.4.9
   ATP + dTMP <-> ADP + dTDP  (cytosol)

204. nucleoside-diphosphate kinase ATP:dTDP (NDPK4), EC 2.7.4.6
   ATP + dTDP <-> ADP + dTTP  (cytosol)

205. glucose-1-phosphate thymidylyltransferase (G1PTT), EC 2.7.7.24
   dTTP + D-Glucose 1-phosphate + H+ -> dTDPglucose + Diphosphate  (cytosol)

206. dTDPglucose 4 6-dehydratase (TDPGDH), EC 4.2.1.46
   dTDPglucose -> dTDP-4-dehydro-6-deoxy-D-glucose + H2O  (cytosol)

207. dTDP-4-dehydrorhamnose 3 5-epimerase (TDPDRE), EC 5.1.3.13
   dTDP-4-dehydro-6-deoxy-D-glucose -> dTDP-4-dehydro-6-deoxy-L-mannose  (cytosol)

208. dTDP-4-dehydrorhamnose reductase (TDPDRR), EC 1.1.1.133
   dTDP-4-dehydro-6-deoxy-L-mannose + H+ + NADPH -> dTDP-L-rhamnose + NADP+  (cytosol)

209. nucleoside-triphosphatase dTTP (NTP9), EC 3.6.1.39, 3.6.1.5
   dTTP + H2O -> dTDP + H+ + Phosphate  (cytosol)

210. serine O-acetyltransferase (SERAT), EC 2.3.1.30
   Acetyl-CoA + L-Serine <-> O-Acetyl-L-serine + CoA  (cytosol)

211. tryptophan synthase indoleglycerol phosphate (TRPS1), EC 4.2.1.20
   C - 3-Indolyl -glycerol 3-phosphate + L-Serine -> Glyceraldehyde 3-phosphate + H2O + L-Tryptophan  (cytosol)

212. fructose-bisphosphate aldolase (FBA), EC 4.1.2.13
   D-Fructose 1 6-bisphosphate <-> Dihydroxyacetone phosphate + Glyceraldehyde 3-phosphate  (cytosol)

213. quinolinate synthase (QULNS), EC 2.5.1.72
   Dihydroxyacetone phosphate + Iminoaspartate -> 2 H2O + Phosphate + Quinolinate  (cytosol)

214. L-fuculose 1-phosphate aldolase (FCLPA), EC 4.1.2.17
   L-Fuculose 1-phosphate <-> Dihydroxyacetone phosphate + L-Lactaldehyde  (cytosol)

215. alkaline phosphatase (ALKP), EC 3.1.3, 3.1.3.1, 3.1.3.2
   Dihydroxyacetone phosphate + H2O -> Dihydroxyacetone + Phosphate  (cytosol)

216. triose-phosphate isomerase (TPI), EC 5.3.1.1
   Dihydroxyacetone phosphate <-> Glyceraldehyde 3-phosphate  (cytosol)

217. _transketolase (TKT1), EC 2.2.1.1
   alpha-D-Ribose 5-phosphate + D-Xylulose 5-phosphate <-> Glyceraldehyde 3-phosphate + Sedoheptulose 7-phosphate  (cytosol)

218. _transketolase (TKT2), EC 2.2.1.1
   D-Erythrose 4-phosphate + D-Xylulose 5-phosphate <-> D-Fructose 6-phosphate + Glyceraldehyde 3-phosphate  (cytosol)

219. mannose-6-phosphate isomerase (MAN6PI), EC 5.3.1.8
   D-Mannose 6-phosphate <-> D-Fructose 6-phosphate  (cytosol)

220. ADP-specific phosphofructokinase (PFK__adp_)
   ADP + D-Fructose 6-phosphate -> AMP + D-Fructose 1 6-bisphosphate + H+  (cytosol)

221. _fructose-bisphosphatase (FBP), EC 3.1.3.11
   D-Fructose 1 6-bisphosphate + H2O -> D-Fructose 6-phosphate + Phosphate  (cytosol)

222. glucose-6-phosphate isomerase (PGI), EC 5.3.1.9
   D-Glucose 6-phosphate <-> D-Fructose 6-phosphate  (cytosol)

223. glutamine-fructose-6-phosphate transaminase (GF6PTA), EC 2.6.1.16
   D-Fructose 6-phosphate + L-Glutamine -> D-Glucosamine 6-phosphate + L-Glutamate  (cytosol)

224. phosphoglucosamine mutase (PGAMT), EC 5.4.2.10
   D-Glucosamine 1-phosphate <-> D-Glucosamine 6-phosphate  (cytosol)

225. tetrahydromethanopterin glutamate lyase ATP (H4MPTGL_atp_)
   ATP + L-Glutamate + 5 6 7 8-tetrahydromethanopterin -> ADP + H+ + tetrahydrosarcinapterin + Phosphate  (cytosol)

226. formylmethanofuran:H4SPT N-formyltransferase b (FMFTSPFT_b_)
   formylmethanofuran b + H+ + tetrahydrosarcinapterin <-> formyltetrahydrosarcinapterin + methanofuran b  (cytosol)

227. Methenyl-H4SPt cyclohydrolase (MTSPC)
   formyltetrahydrosarcinapterin + H+ <-> H2O + methenyl-tetrahydrosarcinapterin  (cytosol)

228. histidinol-phosphate transaminase (HSTPT), EC 2.6.1.9
   L-Glutamate + 3- Imidazol-4-yl -2-oxopropyl phosphate -> 2-Oxoglutarate + L-Histidinol phosphate  (cytosol)

229. S -alpha-hydroxyglutarate dehydrogenase (AHGDx), EC 1.1.1.272, 1.1.1.399, 1.1.1.
   S -2-Hydroxyglutarate + NAD+ <-> 2-Oxoglutarate + H+ + NADH  (cytosol)

230. 4-aminobutyrate transaminase (ABTA), EC 2.6.1.19
   4-Aminobutanoate + 2-Oxoglutarate -> L-Glutamate + Succinic semialdehyde  (cytosol)

231. glutamine synthetase (GLNS), EC 6.3.1.2
   ATP + L-Glutamate + Ammonium -> ADP + L-Glutamine + H+ + Phosphate  (cytosol)

232. Imidazole-glycerol-3-phosphate synthase (IG3PS), EC 2.4.2.-, 4.1.3.-, 4.3.2.
   L-Glutamine + 5- 5-phospho-1-deoxyribulos-1-ylamino methylideneamino -1- 5-phosphoribosyl imidazole-4-carboxamide -> 5-Amino-1- 5-Phospho-D-ribosyl imidazole-4-carboxamide + D-erythro-1- Imidazol-4-yl glycerol 3-phosphate + L-Glutamate + H+  (cytosol)

233. imidazoleglycerol-phosphate dehydratase (IGPDH), EC 4.2.1.19
   D-erythro-1- Imidazol-4-yl glycerol 3-phosphate -> H2O + 3- Imidazol-4-yl -2-oxopropyl phosphate  (cytosol)

234. Glutamate Decarboxylase (GLUDC), EC 4.1.1.15
   L-Glutamate + H+ -> 4-Aminobutanoate + CO2  (cytosol)

235. tetrahydromethanopterin glutamate lyase GTP (H4MPTGL_gtp_)
   L-Glutamate + GTP + 5 6 7 8-tetrahydromethanopterin -> GDP + H+ + tetrahydrosarcinapterin + Phosphate  (cytosol)

236. phosphoserine transaminase (PSERT), EC 2.6.1.52
   3-Phosphohydroxypyruvate + L-Glutamate -> 2-Oxoglutarate + O-Phospho-L-serine  (cytosol)

237. glutamate dehydrogenase NADP (GLUDyi)
   2-Oxoglutarate + H+ + NADPH + Ammonium -> L-Glutamate + H2O + NADP+  (cytosol)

238. glutamate dehydrogenase NAD (GLUDxi), EC 1.4.1.2, 1.4.1.3, 1.4.1.4
   L-Glutamate + H2O + NAD+ -> 2-Oxoglutarate + H+ + NADH + Ammonium  (cytosol)

239. valine transaminase (VALTA), EC 2.6.1.42, 2.6.1.6
   2-Oxoglutarate + L-Valine <-> 3-Methyl-2-oxobutanoate + L-Glutamate  (cytosol)

240. tryptophan transaminase (TRPTA), EC 2.6.1.27
   2-Oxoglutarate + L-Tryptophan <-> L-Glutamate + Indolepyruvate  (cytosol)

241. acetylornithine transaminase (ACOTA), EC 2.6.1.11
   N2-Acetyl-L-ornithine + 2-Oxoglutarate <-> N-Acetyl-L-glutamate 5-semialdehyde + L-Glutamate  (cytosol)

242. indolepyruvate ferredoxin oxidoreductase (IOR)
   CoA + 2 ferredoxin oxidized 2 4Fe-4S + Indolepyruvate <-> CO2 + 2 ferredoxin reduced 2 4Fe-4S + H+ + S-2- indol-3-yl acetyl-CoA  (cytosol)

243. pyruvate synthase (POR3)
   2-Oxobutanoate + CoA + 2 ferredoxin oxidized 2 4Fe-4S <-> CO2 + 2 ferredoxin reduced 2 4Fe-4S + H+ + Propanoyl-CoA  (cytosol)

244. _nitrogenase (NIT_n1p4)
   32 ATP + 8 ferredoxin reduced 2 4Fe-4S + 32 H2O + nitrogen -> 32 ADP + 8 ferredoxin oxidized 2 4Fe-4S + 6 H+ + H2 + 2 Ammonium + 32 Phosphate  (cytosol)

245. carbon monoxide dehydrogenase / acetyl-CoA synthase 2 (CODH2)
   Carbon monoxide + 2 ferredoxin oxidized 2 4Fe-4S + H2O -> CO2 + 2 ferredoxin reduced 2 4Fe-4S + 2 H+  (cytosol)

246. thiosulfate reductase (TSR)
   H2 + Thiosulfate -> Hydrogen sulfide + Sulfite  (cytosol)

247. phosphosulfolactate synthase (PSLS)
   H+ + Phosphoenolpyruvate + Sulfite -> L-sulfolactyl phosphate  (cytosol)

248. 2-phosphosulfolactate phosphatase (PSLP)
   H2O + L-sulfolactyl phosphate -> Phosphate + L-sulfolactate  (cytosol)

249. L-sulfolactate dehydrogenase NAD+ (SLDx), EC 1.1.1.310
   NAD+ + L-sulfolactate -> 3-Sulfopyruvate + H+ + NADH  (cytosol)

250. sulfopyruvate decarboxylase (SPDC), EC 4.1.1.79
   3-Sulfopyruvate + H+ -> 2-sulfoacetaldehyde + CO2  (cytosol)

251. L-sulfolactate dehydrogenase NAD+ irreversible other direction (SLDxi2), EC 1.1.1.310
   3-Sulfopyruvate + H+ + NADH -> NAD+ + L-sulfolactate  (cytosol) Closed in the default model.

252. L-sulfolactate dehydrogenase NADP+ (SLDy), EC 1.1.1.272
   NADP+ + L-sulfolactate -> 3-Sulfopyruvate + H+ + NADPH  (cytosol)

253. acetate-CoA ligase ADP-forming (ACCOAL2r)
   ATP + CoA + Propionate n-C3:0 <-> ADP + Phosphate + Propanoyl-CoA  (cytosol)

254. alpha-ketoglutarate:CoA ligase (AKGCAL), EC 4.1.3
   Acetyl-CoA + 2-Oxoglutarate -> CoA + H+ + trans-homoaconitate  (cytosol)

255. trans-homoaconitate hydrolase (THACH)
   H2O + trans-homoaconitate <-> S-homocitrate  (cytosol)

256. S -homocitrate dehydratase (SHCD)
   S-homocitrate <-> H2O + cis-homoaconitate  (cytosol)

257. cis-homoaconitate hydrolase (CHACH)
   H2O + cis-homoaconitate <-> threo-isohomocitrate  (cytosol)

258. threo-isohomocitrate dehydrogenase (TIHCD)
   threo-isohomocitrate + NAD+ -> CO2 + NADH + 2-oxohexanedioic acid  (cytosol)

259. alpha-ketoadipate:CoA ligase (AKACAL)
   Acetyl-CoA + H2O + 2-oxohexanedioic acid -> R - homo 2citrate + CoA + H+  (cytosol)

260. R - homo 2citrate dehydratase (RH2CD), EC 4.2.1.114
   R - homo 2citrate <-> cis- homo 2aconitate + H2O  (cytosol)

261. cis- homo 2aconitate hydrolase (CH2ACH), EC 4.2.1.114
   cis- homo 2aconitate + H2O <-> - threo-iso homo 2citrate  (cytosol)

262. threo-iso homo 2citrate dehydrogenase (TIH2CD)
   NAD+ + - threo-iso homo 2citrate -> CO2 + NADH + 2-oxoheptanedioic acid  (cytosol)

263. phosphoserine phosphatase L-serine (PSP_L), EC 3.1.3.3
   H2O + O-Phospho-L-serine -> Phosphate + L-Serine  (cytosol)

264. tryptophan synthase indole (TRPS2), EC 4.2.1.122, 4.2.1.20
   Indole + L-Serine -> H2O + L-Tryptophan  (cytosol)

265. Tryptophanyl-tRNA synthetase (TRPTRS), EC 6.1.1.2
   ATP + tRNA Trp + L-Tryptophan -> AMP + Diphosphate + L-Tryptophanyl-tRNA Trp  (cytosol)

266. Seryl-tRNA synthetase (SERTRS), EC 6.1.1.11
   ATP + L-Serine + tRNA Ser -> AMP + Diphosphate + L-Seryl-tRNA Ser  (cytosol)

267. Cob II yrinate a c-diamide synthase glutamine-hydrolysing (CYRDAS)
   2 ATP + Cobyrinate + 2 L-Glutamine + H2O -> 2 ADP + Cob II yrinate a c diamide + 2 L-Glutamate + H+ + Diphosphate  (cytosol)

268. cob II yrinic acid a c-diamide reductase (CYRDAR)
   2 Cob II yrinate a c diamide + NADH -> 2 Cob I yrinate a c diamide + H+ + NAD+  (cytosol)

269. cob I yrinic acid a c-diamide adenosyltransferase (CYRDAAT), EC 2.5.1.17
   ATP + Cob I yrinate a c diamide + H+ -> Adenosyl cobyrinate diamide + Inorganic triphosphate  (cytosol)

270. adenosylcobyric acid synthase glutamine-hydrolysing (ADCYRS), EC 6.3.5.10
   Adenosyl cobyrinate diamide + 4 ATP + 4 L-Glutamine + 4 H2O -> adenosyl-cobyric acid + 4 ADP + 4 L-Glutamate + 4 H+ + 4 Phosphate  (cytosol)

271. adenosylcobinamide-phosphate synthase (ADCPS2), EC 6.3.1.10
   adenosyl-cobyric acid + D-1-Aminopropan-2-ol O-phosphate + ATP -> Adenosyl cobinamide phosphate + ADP + H+ + Phosphate  (cytosol)

272. Adenosyl cobinamide phosphate guanyltransferase (ACBIPGT), EC 2.7.7.62
   Adenosyl cobinamide phosphate + GTP + H+ -> Adenosine-GDP-cobinamide + Diphosphate  (cytosol)

273. Adenosylcobalamin 5 -phosphate synthase (ADOCBLS2)
   Adenosine-GDP-cobinamide + N1- alpha-D-ribosyl -5-hydroxybenzimidazole -> Adenosylcobalamin-HBI + GMP + H+  (cytosol)

274. Cobinamide adenyltransferase (CBIAT), EC 2.5.1.17
   ATP + Cobinamide + H+ <-> Adenosyl cobinamide + Inorganic triphosphate  (cytosol)

275. Adenosyl cobinamide amidohydrolase (ADOCBIAH), EC 3.5.1.90
   Adenosyl cobinamide + H2O -> adenosyl-cobyric acid + 1-Aminopropan-2-ol  (cytosol)

276. aminopropanol phosphorylase (APPLP)
   1-Aminopropan-2-ol + ATP -> ADP + D-1-Aminopropan-2-ol O-phosphate + H+  (cytosol)

277. adenylate kinase Inorganic triphosphate (ADK2), EC 2.7.4.3
   AMP + Inorganic triphosphate <-> ADP + Diphosphate  (cytosol)

278. glutamine phosphoribosyldiphosphate amidotransferase (GLUPRT), EC 2.4.2.14
   L-Glutamine + H2O + 5-Phospho-alpha-D-ribose 1-diphosphate -> L-Glutamate + Diphosphate + 5-Phospho-beta-D-ribosylamine  (cytosol)

279. asparagine synthase glutamine-hydrolysing (ASNS1), EC 6.3.5.4
   L-Aspartate + ATP + L-Glutamine + H2O -> AMP + L-Asparagine + L-Glutamate + H+ + Diphosphate  (cytosol)

280. _L-asparaginase (ASNN), EC 3.5.1.1, 3.5.1.38, 3.5.5.4
   L-Asparagine + H2O -> L-Aspartate + Ammonium  (cytosol)

281. Aspartyl-tRNA synthetase (ASPTRS), EC 6.1.1.12, 6.1.1.23
   L-Aspartate + ATP + tRNA Asp -> AMP + L-Aspartyl-tRNA Asp + Diphosphate  (cytosol)

282. aspartate carbamoyltransferase (ASPCT), EC 2.1.3.2
   L-Aspartate + Carbamoyl phosphate -> N-Carbamoyl-L-aspartate + H+ + Phosphate  (cytosol)

283. _dihydroorotase (DHORTS), EC 3.5.2.3
   S -Dihydroorotate + H2O <-> N-Carbamoyl-L-aspartate + H+  (cytosol)

284. aspartate 1-decarboxylase (ASP1DC), EC 4.1.1.11, 4.1.1.15
   L-Aspartate + H+ -> beta-Alanine + CO2  (cytosol)

285. Nalpha- beta-alanyl -L-histidine hydrolase (NBAHH)
   L-Carnosine + H2O <-> beta-Alanine + L-Histidine  (cytosol)

286. Histidyl-tRNA synthetase (HISTRS), EC 6.1.1.21
   ATP + L-Histidine + tRNA His -> AMP + L-Histidyl-tRNA His + Diphosphate  (cytosol)

287. histidine decarboxylase (HISDC), EC 4.1.1.22, 4.1.1.28
   H+ + L-Histidine -> CO2 + Histamine  (cytosol)

288. phosphoribosylaminoimidazolesuccinocarboxamide synthase (PRASCS)
   5-amino-1- 5-phospho-D-ribosyl imidazole-4-carboxylate + L-Aspartate + ATP <-> S -2- 5-Amino-1- 5-phospho-D-ribosyl imidazole-4-carboxamido succinate + ADP + H+ + Phosphate  (cytosol)

289. adenylosuccinate lyase (ADSL2)
   S -2- 5-Amino-1- 5-phospho-D-ribosyl imidazole-4-carboxamido succinate -> 5-Amino-1- 5-Phospho-D-ribosyl imidazole-4-carboxamide + Fumarate  (cytosol)

290. aspartate kinase irreversible (ASPKi)
   L-Aspartate + ATP -> 4-Phospho-L-aspartate + ADP  (cytosol)

291. aspartate-semialdehyde dehydrogenase irreversible (ASADi)
   4-Phospho-L-aspartate + H+ + NADPH -> L-Aspartate 4-semialdehyde + NADP+ + Phosphate  (cytosol)

292. homoserine dehydrogenase NADPH (HSDy), EC 1.1.1.3
   L-Homoserine + NADP+ <-> L-Aspartate 4-semialdehyde + H+ + NADPH  (cytosol)

293. dihydrodipicolinate synthase (DHDPS)
   L-Aspartate 4-semialdehyde + Pyruvate -> 2 3-Dihydrodipicolinate + H+ + 2 H2O  (cytosol)

294. dihydrodipicolinate reductase NADPH (DHDPRy), EC 1.3.1.26
   2 3-Dihydrodipicolinate + H+ + NADPH -> NADP+ + 2 3 4 5-Tetrahydrodipicolinate  (cytosol)

295. diaminopimelate dehydrogenase (DAPDH)
   2 H+ + NADPH + Ammonium + 2 3 4 5-Tetrahydrodipicolinate -> meso-2 6-Diaminoheptanedioate + NADP+  (cytosol)

296. diaminopimelate decarboxylase (DAPDC), EC 4.1.1.20
   meso-2 6-Diaminoheptanedioate + H+ -> CO2 + L-Lysine  (cytosol)

297. Lysyl-tRNA synthetase (LYSTRS), EC 6.1.1.6
   ATP + L-Lysine + tRNA Lys -> AMP + L-Lysine-tRNA Lys + Diphosphate  (cytosol)

298. lysine 2 3-aminomutase (LYSAM), EC 5.4.3.2
   L-Lysine <-> 3S -3 6-Diaminohexanoate  (cytosol)

299. 6-deoxy-5-ketomannitol 1-phosphate:L-aspartate semialdehyde ligase (DKMPASPL)
   L-Aspartate 4-semialdehyde + 6-deoxy-5-ketomannitol 1-phosphate -> 3 7-dideoxy-D-threo-hepto-2-amino-6-ulosonate + Glyceraldehyde 3-phosphate  (cytosol)

300. 3 7-dideoxy-D-threo-hepto-2 6-diulosonate synthase (DOHDUS)
   3 7-dideoxy-D-threo-hepto-2-amino-6-ulosonate + H2O + NAD+ -> 3 7-dideoxy-D-threo-hepto-2 6-diulosonate + H+ + NADH + Ammonium  (cytosol)

301. 3-dehydroquinate synthase (DHQS2)
   3 7-dideoxy-D-threo-hepto-2 6-diulosonate -> 3-Dehydroquinate  (cytosol)

302. 3-dehydroquinate dehydratase (DHQD)
   3-Dehydroquinate <-> 3-Dehydroshikimate + H2O  (cytosol)

303. shikimate dehydrogenase (SHK3Dr), EC 1.1.1.25, 1.1.1.282
   3-Dehydroshikimate + H+ + NADPH <-> NADP+ + Shikimate  (cytosol)

304. shikimate kinase (SHKK), EC 2.7.1.71
   ATP + Shikimate -> ADP + H+ + Shikimate 5-phosphate  (cytosol)

305. _transaldolase (TALA), EC 2.2.1.2
   Glyceraldehyde 3-phosphate + Sedoheptulose 7-phosphate <-> D-Erythrose 4-phosphate + D-Fructose 6-phosphate  (cytosol)

306. adenylosuccinate synthase (ADSS), EC 6.3.4.4
   L-Aspartate + GTP + IMP -> N6- 1 2-Dicarboxyethyl -AMP + GDP + 2 H+ + Phosphate  (cytosol)

307. adenylosuccinate lyase (ADSL1)
   N6- 1 2-Dicarboxyethyl -AMP -> AMP + Fumarate  (cytosol)

308. CTP synthase glutamine (CTPS2), EC 6.3.4.2
   ATP + L-Glutamine + H2O + UTP -> ADP + CTP + L-Glutamate + 2 H+ + Phosphate  (cytosol)

309. nucleoside-diphosphate kinase ATP:CDP (NDPK3), EC 2.7.4.6
   ATP + CDP <-> ADP + CTP  (cytosol)

310. nucleoside-triphosphatase CTP (NTP5), EC 3.6.1.15, 3.6.1.5
   CTP + H2O -> CDP + H+ + Phosphate  (cytosol)

311. ribonucleoside-diphosphate reductase CDP (RNDR3), EC 1.17.4.1
   CDP + Reduced thioredoxin -> dCDP + H2O + Oxidized thioredoxin  (cytosol)

312. nucleoside-diphosphate kinase ATP:dCDP (NDPK7), EC 2.7.4.6
   ATP + dCDP <-> ADP + dCTP  (cytosol)

313. dCTP deaminase (DCTPD), EC 3.5.4.13
   dCTP + H+ + H2O -> dUTP + Ammonium  (cytosol)

314. nucleoside-diphosphate kinase ATP:dUDP (NDPK6), EC 2.7.4.6
   ATP + dUDP <-> ADP + dUTP  (cytosol)

315. nucleoside-triphosphatase dUTP (NTP8), EC 3.6.1.15, 3.6.1.39
   dUTP + H2O -> dUDP + H+ + Phosphate  (cytosol)

316. uridylate kinase dUMP (URIDK2r), EC 2.7.4.13, 2.7.4.4, 2.7.4.9
   ATP + dUMP <-> ADP + dUDP  (cytosol)

317. nucleoside-triphosphatase dCTP (NTP6), EC 3.6.1.15
   dCTP + H2O -> dCDP + H+ + Phosphate  (cytosol)

318. cytidylate kinase dCMP (CYTK2), EC 2.7.4.13, 2.7.4.14, 2.7.4.25
   ATP + dCMP <-> ADP + dCDP  (cytosol)

319. thioredoxin reductase NADPH (TRDR), EC 1.6.4.5, 1.8.1.9
   H+ + NADPH + Oxidized thioredoxin -> NADP+ + Reduced thioredoxin  (cytosol)

320. ribonucleoside-diphosphate reductase ADP (RNDR1), EC 1.17.4.1
   ADP + Reduced thioredoxin -> dADP + H2O + Oxidized thioredoxin  (cytosol)

321. nucleoside-diphosphate kinase ATP:dADP (NDPK8), EC 2.7.4.6
   ATP + dADP <-> ADP + dATP  (cytosol)

322. adenylate kinase d form (ADKd)
   dAMP + dATP <-> 2 dADP  (cytosol)

323. deoxyadenylate kinase (DADK), EC 2.7.4.11, 2.7.4.13, 2.7.4.3
   ATP + dAMP <-> ADP + dADP  (cytosol)

324. nucleoside-triphosphatase dATP (NTP2)
   dATP + H2O -> dADP + H+ + Phosphate  (cytosol)

325. ribonucleoside-diphosphate reductase GDP (RNDR2), EC 1.17.4.1
   GDP + Reduced thioredoxin -> dGDP + H2O + Oxidized thioredoxin  (cytosol)

326. nucleoside-diphosphate kinase ATP:dGDP (NDPK5), EC 2.7.4.6
   ATP + dGDP <-> ADP + dGTP  (cytosol)

327. nucleoside-triphosphatase dGTP (NTP4), EC 3.6.1, 3.6.1.15
   dGTP + H2O -> dGDP + H+ + Phosphate  (cytosol)

328. ribonucleoside-diphosphate reductase UDP (RNDR4), EC 1.17.4.1
   Reduced thioredoxin + UDP -> dUDP + H2O + Oxidized thioredoxin  (cytosol)

329. phosphoadenylyl-sulfate reductase thioredoxin (PAPSR), EC 1.8.4.8
   3 -Phosphoadenylyl sulfate + Reduced thioredoxin -> 2 H+ + Adenosine 3 5 -bisphosphate + Sulfite + Oxidized thioredoxin  (cytosol)

330. ribonucleoside-triphosphate reductase ATP (RNTR1), EC 1.17.4.2
   ATP + Reduced thioredoxin -> dATP + H2O + Oxidized thioredoxin  (cytosol)

331. ribonucleoside-triphosphate reductase GTP (RNTR2), EC 1.17.4.2
   GTP + Reduced thioredoxin -> dGTP + H2O + Oxidized thioredoxin  (cytosol)

332. ribonucleoside-triphosphate reductase CTP (RNTR3), EC 1.17.4.2
   CTP + Reduced thioredoxin -> dCTP + H2O + Oxidized thioredoxin  (cytosol)

333. ribonucleoside-triphosphate reductase UTP (RNTR4), EC 1.17.4.2
   Reduced thioredoxin + UTP -> dUTP + H2O + Oxidized thioredoxin  (cytosol)

334. cytidylate kinase CMP (CYTK1), EC 2.7.4.14, 2.7.4.25
   ATP + CMP <-> ADP + CDP  (cytosol)

335. coenzyme F430 precursor synthase 1 aminase (F430S1)
   2 ATP + dihydrosirohydrochlorin + 2 L-Glutamine + 2 H2O + nickel -> 2 ADP + coenzyme F390 precursor 1 + 2 L-Glutamate + 5 H+ + 2 Phosphate  (cytosol)

336. coenzyme F430 precursor synthase 2 reduction (F430S2)
   coenzyme F390 precursor 1 + 2 H+ + NADH -> coenzyme F430 precursor 2 + NAD+  (cytosol)

337. coenzyme F430 precursor synthase 3 reduction (F430S3)
   coenzyme F430 precursor 2 + H+ + NADH -> coenzyme f430 precursor 3 + NAD+  (cytosol)

338. coenzyme F430 precursor synthase 4 cyclization (F430S4)
   coenzyme f430 precursor 3 -> 15 17-seco-F430-17-acid  (cytosol)

339. coenzyme F430 precursor synthase 5 cyclization (F430S5)
   H+ + 15 17-seco-F430-17-acid -> coenzyme F430 + H2O  (cytosol)

340. carbamoyl-phosphate synthase glutamine-hydrolysing (CBPS), EC 6.3.5.5
   2 ATP + L-Glutamine + H2O + Bicarbonate -> 2 ADP + Carbamoyl phosphate + L-Glutamate + 2 H+ + Phosphate  (cytosol)

341. anthranilate synthase (ANS), EC 4.1.3.27
   chorismate + L-Glutamine -> Anthranilate + L-Glutamate + H+ + Pyruvate  (cytosol)

342. anthranilate phosphoribosyltransferase (ANPRT), EC 2.4.2.18
   Anthranilate + 5-Phospho-alpha-D-ribose 1-diphosphate -> Diphosphate + N- 5-Phospho-D-ribosyl anthranilate  (cytosol)

343. phosphoribosylanthranilate isomerase irreversible (PRAIi), EC 5.3.1.24
   N- 5-Phospho-D-ribosyl anthranilate -> 1- 2-Carboxyphenylamino -1-deoxy-D-ribulose 5-phosphate  (cytosol)

344. indole-3-glycerol-phosphate synthase (IGPS), EC 4.1.1.48
   1- 2-Carboxyphenylamino -1-deoxy-D-ribulose 5-phosphate + H+ -> C - 3-Indolyl -glycerol 3-phosphate + CO2 + H2O  (cytosol)

345. tryptophan synthase indoleglycerol phosphate (TRPS3), EC 4.1.2.8, 4.2.1.20
   C - 3-Indolyl -glycerol 3-phosphate -> Glyceraldehyde 3-phosphate + Indole  (cytosol)

346. phosphoenolpyruvate synthase (PPS), EC 2.7.9.2
   ATP + H2O + Pyruvate -> AMP + 2 H+ + Phosphoenolpyruvate + Phosphate  (cytosol)

347. pyruvate kinase (PYK), EC 2.7.1.40
   ADP + H+ + Phosphoenolpyruvate -> ATP + Pyruvate  (cytosol)

348. acetolactate synthase (ACLS), EC 2.2.1.6
   H+ + 2 Pyruvate -> S -2-Acetolactate + CO2  (cytosol)

349. acetolactate decarboxylase (ACLDC), EC 4.1.1.5
   S -2-Acetolactate + H+ -> R -Acetoin + CO2  (cytosol)

350. ketol-acid reductoisomerase 2 3-dihydroxy-3-methylbutanoate (KARA1), EC 1.1.1.383, 1.1.1.86
   R -2 3-Dihydroxy-3-methylbutanoate + NADP+ <-> S -2-Acetolactate + H+ + NADPH  (cytosol)

351. pyruvate decarboxylase (PYRDC), EC 4.1.1.1
   H+ + Pyruvate -> Acetaldehyde + CO2  (cytosol)

352. 2-aceto-2-hydroxybutanoate synthase (ACHBS), EC 2.2.1.6
   2-Oxobutanoate + H+ + Pyruvate -> S -2-Aceto-2-hydroxybutanoate + CO2  (cytosol)

353. ketol-acid reductoisomerase 2-Acetolactate (KARA2), EC 1.1.1.86
   S -2-Aceto-2-hydroxybutanoate + H+ + NADPH <-> R -2 3-Dihydroxy-3-methylpentanoate + NADP+  (cytosol)

354. Dihydroxy-acid dehydratase 2 3-dihydroxy-3-methylpentanoate (DHAD2), EC 4.2.1.9
   R -2 3-Dihydroxy-3-methylpentanoate -> S -3-Methyl-2-oxopentanoate + H2O  (cytosol)

355. pyruvate carboxylase (PC), EC 6.4.1.1
   ATP + Bicarbonate + Pyruvate -> ADP + H+ + Oxaloacetate + Phosphate  (cytosol)

356. malate dehydrogenase other direction (MDHi2), EC 1.1.1.299, 1.1.1.37
   H+ + NADH + Oxaloacetate -> L-Malate + NAD+  (cytosol) Closed in the default model.

357. malate dehydrogenase NADP+ (MDHy), EC 1.1.1.299, 1.1.1.82
   L-Malate + NADP+ -> H+ + NADPH + Oxaloacetate  (cytosol)

358. succinate-semialdehyde dehydrogenase NAD (SSALx), EC 1.2.1.16, 1.2.1.24
   H2O + NAD+ + Succinic semialdehyde -> 2 H+ + NADH + Succinate  (cytosol)

359. succinate-semialdehyde dehydrogenase NADP (SSALy), EC 1.2.1.16, 1.2.1.79
   H2O + NADP+ + Succinic semialdehyde -> 2 H+ + NADPH + Succinate  (cytosol)

360. _histidinol-phosphatase (HISTP), EC 3.1.3.15
   H2O + L-Histidinol phosphate -> L-Histidinol + Phosphate  (cytosol)

361. histidinol dehydrogenase (HISTD), EC 1.1.1.23
   H2O + L-Histidinol + 2 NAD+ -> 3 H+ + L-Histidine + 2 NADH  (cytosol)

362. fructose-bisphosphate oxidase (FBPO)
   D-Fructose 1 6-bisphosphate + NAD+ -> 4-ketofructose 1 6-bisphosphate + H+ + NADH  (cytosol)

363. 4-ketofructose 1 6-bisphosphate phosphatase (4KFBPP)
   4-ketofructose 1 6-bisphosphate -> 4 5-diketo-6-deoxyfructose 1-phosphate + Phosphate  (cytosol)

364. 6-deoxy-5-ketofructose 1-phosphate synthase (DKFPS)
   4 5-diketo-6-deoxyfructose 1-phosphate + H+ + NADH -> 6-deoxy-5-ketofructose 1-phosphate + NAD+  (cytosol)

365. 6-deoxy-5-ketofructose 1-phosphate reductase (DKFPR)
   6-deoxy-5-ketofructose 1-phosphate + H+ + NADH <-> 6-deoxy-5-ketomannitol 1-phosphate + NAD+  (cytosol)

366. glycerol-1-phosphate dehydrogenase NAD (G1PDH)
   Dihydroxyacetone phosphate + H+ + NADH <-> Glycerol 1-phosphate + NAD+  (cytosol)

367. D-Fructose 1-phosphate D-glyceraldehyde-3-phosphate-lyase (FBA2), EC 4.1.2.13
   D-Fructose 1-phosphate <-> Dihydroxyacetone phosphate + D-Glyceraldehyde  (cytosol)